MNXR197553: L-lyxose aldose-ketose-isomerase

Reaction: Lyxulose = beta-L-lyxopyranose
Mass and charge balanced.
EC numbers: 5.1.3.-; 5.3.1.-

The same reaction in each source database:
- KEGG R01906 (L-lyxose aldose-ketose-isomerase): L-Xylulose <=> L-Lyxose
- ModelSEED rxn01394 (L-lyxose aldose-ketose-isomerase; Lyxose isomerase; R01906): L-Lyxulose = L-Lyxose
- ModelSEED rxn20066 (LYXISOM-RXN.c): beta-L-lyxopyranose = L-Lyxulose
